Candidate Homo sapiens genes, from OCR of the figure and alias matching: FADD, BID, BAX, APAF1, ENDOG

Caption: The mitochondria are central organelles in determining cell fate in liver diseases. Hepatocyte cell death is common to many liver diseases. Different stress stimuli can induce death signaling, such as toxic free fatty acids, DNA damage, endoplasmic reticulum (ER) stress observed in metabolic disease. In these contexts, mitochondria are essential to determine cell fate, as in hepatocyte the activation of the intrinsic pathway of apoptosis by cell death receptors is not usually sufficient to induce cell death and liberation of proapoptotic factors from mitochondria is a mostly necessary event. Moreover, previous alterations of mitochondrial function causing decreased ATP synthesis can induce a shift from apoptotic to necrotic cell death.
Paper: Mitochondrial Roles and Cytoprotection in Chronic Liver Injury. Davide Degli Esposti, et al. Biochem Res Int. 2012;2012:387626. PMC3382253, F3
Pathway figure: Mitochondria are central organelles in determining cell fate in liver diseases
